# 4-Sulfobenzyl alcohol
KEGG compound C06678
Also called: 4-(Hydroxymethyl)benzenesulfonate

Properties:
- Formula: C7H8O4S
- Exact mass: 188.0143
- Mol weight: 188.20

Reactions:
- 4-Sulfobenzyl alcohol + NAD+ <=> 4-Sulfobenzaldehyde + NADH + H+ (R05271, EC 1.1.1.257)
- Toluene-4-sulfonate + Oxygen + NADH + H+ <=> 4-Sulfobenzyl alcohol + NAD+ + H2O (R05281, EC 1.14.13.-)

Pathways:
- Toluene degradation (map00623)
- Microbial metabolism in diverse environments (map01120)
- Degradation of aromatic compounds (map01220)

Cross-references:
- PubChem: 8903
- NIKKAJI: J2.371.445K
